The integrated large-scale logical model
An integrative model links multiple inputs and signaling pathways to the onset of DNA synthesis in hepatocytes. Jérémy Huard, et al. FEBS J. 2012 Sep;279(18):3290-3313. PMC3466406, F2

Schematic representation of the integrated large-scale logical model. The model comprises six layers of regulation indicated by different colors: Receptors (green), Signaling Cascades (rose), External Stimuli (turquoise), Transcription Factors (yellow), Cell Cycle (G1/S) (light blue) and DNA Replication (dark blue). Each layer contains modules (gray boxes) describing the activation or inhibition of certain species or families of species, e.g. belonging to a distinct signaling pathway. The MAPK and PI3K modules for which a specific model analysis has been conducted are highlighted with light blue fill. Activation processes are denoted as black arrows, while red edges represent inhibitory reactions. Green hexagons symbolize inputs (ligands), light gray ones with black font indicate transmembrane receptors, and dark gray ones with white font represent reservoirs. Rectangles with colored rims represent kinases (red), phosphatases (blue), transcription factors (yellow), ubiquitin ligases (orange), GTPases and guanine nucleotide exchange factors (GEFs) (purple), adaptor proteins (green), and others (black). Model species subjected to inhibitor treatments for experimental validation purposes within this study are highlighted with purple fill. Turquoise ovals represent environmental stimuli, and rose-colored ones phenotypes. The model contains 245 species including 104 auxiliary (dummy) (Materials and methods) and comprises 417 reactions. For details regarding interconnectivity please refer to . The model is provided in promot format in the Supporting information. Furthermore, the cellnetanalyzer model files are available from the model repository of this software at the following website: http://www.mpi-magdeburg.mpg.de/projects/cna/repository.html.

Possible Homo sapiens genes, matched automatically to the figure's text: HGF, EGF, EGFR, RHOA, ROCK1, SRC, LYN, GRB2, PDK1, PTEN, ATR, ATM, RHEB, MTOR, ELK1, MEF2C, ETS1, FOS, JUN, MYC, STAT3, DMP1, MDM2, EBP, CEBPA, CEBPB, CDK6, CDK4, CDC25A, WEE1, CCND1, CCND2, FBXW8, SKP2, FBXW4, CCND3, CDK2, SP1, HDAC1, CCNE1, CDC6, PCNA, NPAT, MCM2
